Regulon: yybP-ykoY regulon
Species: Bacillus cereus ATCC 14579
Database: RegPrecise 3
Regulator family: RF00080
Regulog: yybP-ykoY - Bacillales
Regulator type: RNA regulatory element
Size: 3 genes in 2 operons
Method: comparative genomics reconstruction; positions are relative to the first gene's start codon

Regulated operons:
Operon ykoY
  Element: ACATATCTCCAAAGG... at -252 (score 76.7)
  ykoY (BC1309): Membrane protein TerC, possibly involved in tellurium resistance
Operon COG3339-ykoX
  Element: GTGTATATAAAGGGG... at -190 (score 73.3)
  COG3339 (BC0827): Hypothetical protein, COG3339
  ykoX (BC0828): DedA family protein
